Pathway figure: Association between Polymorphisms in Vitamin D Pathway-Related Genes, Vitamin D Status, Muscle Mass and Function: A Systematic Review
Paper: Association between Polymorphisms in Vitamin D Pathway-Related Genes, Vitamin D Status, Muscle Mass and Function: A Systematic Review. Ermira Krasniqi, et al. Nutrients. 2021 Sep;13(9):3109. PMC8465200, F1
Text mining of the figure suggests these Homo sapiens genes: DHCR7, CASR, PTH, CYP27A1, CYP3A4, CYP2R1, DBP, CYP27B1, RXRA, RXRB, VDR, CUBN, LRP2, CYP24A1

Caption: Vitamin D pathway, candidate genes (in bold), and associated enzymes. DHCR7 (7-dehydrocholesterol) gene encodes 7-DHC (7-dehydrocholesterol) reductase enzyme, which converts 7-DHC to cholesterol; CYP2R1 (cytochrome P450 family 2 subfamily R member 1), CYP3A4 (cytochrome P450 family 3 subfamily A member 4), and CYP27A1 (cytochrome P450 family 27 subfamily A member 1) genes encode 25-hydroxylation cytochrome P450 enzymes responsible for converting provitamin D that is absorbed from the diet or synthesized from the action of sunlight on the skin to the circulating form 25(OH)D (25-hydroxyvitamin D); vitamin D is transported bound to vitamin D binding protein (DBP) (encoded by GC gene); LRP2 and CUBN genes encode plasma membrane receptors megalin and cubilin, respectively (involved in re-absorption of 25(OH)D via receptor mediated endocytosis); CYP27B1 encodes the cytochrome p450 enzyme which coverts 1-alpha-hydroxylates 25(OH)D to the active form 1,25(OH)2D (1,25-Dihydroxycholecalciferol, Calcitriol); CASR (calcium sensing receptor) binds calcium in extracellular matrix, impacting calcium homeostasis; Ca homeostasis impacts the synthesis of parathyroid hormone (PTH gene-a protein coding gene) which stimulates the synthesis of 1,25(OH)2D from 25(OH)D by upregulating renal 1-α-hydroxylase; CYP24A1 encodes a 24-hydroxylase enzyme which catalyzes the degradation of 25(OH)D and 1,25(OH)2D in inactive metabolites; VDR encodes the vitamin D receptor, a nuclear receptor which binds 1,25(OH)2D and forms a heterodimer with the gene product of RXR—the retinoid X receptor—to mediate the biological actions of vitamin D.
